MNXR197168: reaction in the MetaNetX namespace

Reaction: pseudoisoeugenol + NADP(+) + H2O = H(+) + O2 + NADPH + (E)-anethole
Mass and charge balanced.
Compounds:
- pseudoisoeugenol (MNXM12795; metacycM:CPD-9947), C10H12O2, charge 0, SMILES C/C=C/C1=CC(OC)=CC=C1O
- NADP(+) (MNXM5; chebi:58349), C21H25N7O17P3, charge -3, SMILES NC(=O)C1=CC=C[N+]([C@@H]2O[C@H](COP(=O)([O-])OP(=O)([O-])OC[C@H]3O[C@@H](N4C=NC5=C4N=CN=C5N)[C@H](OP(=O)([O-])[O-])[C@@H]3O)[C@@H](O)[C@H]2O)=C1
- H2O (WATER; mnx:WATER), H2O, charge 0, SMILES [H]O[H]
- H(+) (MNXM1; mnx:PROTON), H, charge 1, SMILES [H+]
- O2 (MNXM735438; chebi:15379), O2, charge 0, SMILES O=O
- NADPH (MNXM738702; chebi:57783), C21H26N7O17P3, charge -4, SMILES NC(=O)C1=CN([C@@H]2O[C@H](COP(=O)([O-])OP(=O)([O-])OC[C@H]3O[C@@H](N4C=NC5=C4N=CN=C5N)[C@H](OP(=O)([O-])[O-])[C@@H]3O)[C@@H](O)[C@H]2O)C=CC1
- (E)-anethole (MNXM740246; chebi:35616), C10H12O, charge 0, SMILES C/C=C/C1=CC=C(OC)C=C1
EC numbers: 1.14.13

The same reaction in each source database:
- MetaCyc RXN-9334: trans-anethole + dioxygen + NADPH + H+ => pseudoisoeugenol + H2O + NADP+
